ADP-L-glycero-beta-D-manno-heptose biosynthesis in Paraburkholderia xenovorans (strain LB400)

Class: Nucleotide-sugar biosynthesis

Sub-pathway: ADP-L-glycero-beta-D-manno-heptose from D-glycero-beta-D-manno-heptose 7-phosphate
Step 4 of 4: ADP-L-glycero-D-manno-heptose-6-epimerase, gene hldD (Bxeno_A3421), UniProt Q13VD0, EC 5.1.3.20
  ADP-D-glycero-beta-D-manno-heptose = ADP-L-glycero-beta-D-manno-heptose [RHEA:17577]
  Cofactors: NADP(+)
  Evidence for the pathway: by sequence model
